EC 6.1.1.4: leucine--tRNA ligase (part 1 of 2)

Reaction catalysed:
- tRNA(Leu) + L-leucine + ATP = L-leucyl-tRNA(Leu) + AMP + diphosphate
Other names: leucine translase; leucyl-tRNA synthetase
Class: Ligases (EC 6.-.-.-) > Forming carbon-oxygen bonds (EC 6.1.-.-) > Ligases forming aminoacyl-tRNA and related compounds (EC 6.1.1.-)
Rhea reactions: tRNA(Leu) + L-leucine + ATP = L-leucyl-tRNA(Leu) + AMP + diphosphate (RHEA:11688)

Swiss-Prot proteins (764 in 750 organisms):
- Acaryochloris marina (strain MBIC 11017): leuS (B0C1R1)
- Acetivibrio thermocellus (strain ATCC 27405 / DSM 1237 / JCM 9322 / NBRC 103400 / NCIMB 10682 / NRRL B-4536 / VPI 7372) (Clostridium thermocellum): leuS (A3DEU0)
- Acholeplasma laidlawii (strain PG-8A): leuS (A9NET8)
- Acidiphilium cryptum (strain JF-5): leuS (A5G068)
- Acidothermus cellulolyticus (strain ATCC 43068 / DSM 8971 / 11B): leuS (A0LSY4)
- Acidovorax ebreus (strain TPSY) (Diaphorobacter sp. (strain TPSY)): leuS (B9MH67)
- Acidovorax sp. (strain JS42): leuS (A1WCP8)
- Acinetobacter baumannii (strain AB0057): leuS (B7I5I5)
- Acinetobacter baumannii (strain AB307-0294): leuS (B7H051)
- Acinetobacter baumannii (strain ACICU): leuS (B2HTC4)
- Acinetobacter baumannii (strain AYE): leuS (B0V5H2)
- Acinetobacter baumannii (strain SDF): leuS (B0VKP9)
- Acinetobacter baylyi (strain ATCC 33305 / BD413 / ADP1): leuS (Q6F817)
- Actinobacillus pleuropneumoniae serotype 3 (strain JL03): leuS (B0BPF7)
- Actinobacillus pleuropneumoniae serotype 5b (strain L20): leuS (A3N0N2)
- Actinobacillus pleuropneumoniae serotype 7 (strain AP76): leuS (B3H1L1)
- Actinobacillus succinogenes (strain ATCC 55618 / DSM 22257 / CCUG 43843 / 130Z): leuS (A6VMB8)
- Aeromonas hydrophila subsp. hydrophila (strain ATCC 7966 / DSM 30187 / BCRC 13018 / CCUG 14551 / JCM 1027 / KCTC 2358 / NCIMB 9240 / NCTC 8049): leuS (A0KN87)
- Aeromonas salmonicida (strain A449): leuS (A4SJW8)
- Aeropyrum pernix (strain ATCC 700893 / DSM 11879 / JCM 9820 / NBRC 100138 / K1): leuS (Q9YD97)
- Afipia carboxidovorans (strain ATCC 49405 / DSM 1227 / KCTC 32145 / OM5) (Oligotropha carboxidovorans): leuS (B6JAI4)
- Agrobacterium fabrum (strain C58 / ATCC 33970) (Agrobacterium tumefaciens (strain C58)): leuS (Q8UBV2)
- Albidiferax ferrireducens (strain ATCC BAA-621 / DSM 15236 / T118) (Rhodoferax ferrireducens): leuS (Q220P5)
- Alcanivorax borkumensis (strain ATCC 700651 / DSM 11573 / NCIMB 13689 / SK2): leuS (Q0VN53)
- Aliarcobacter butzleri (strain RM4018) (Arcobacter butzleri): leuS (A8ERV3)
- Aliivibrio fischeri (strain ATCC 700601 / ES114) (Vibrio fischeri): leuS (Q5E6U8)
- Aliivibrio fischeri (strain MJ11) (Vibrio fischeri): leuS (B5FBK7)
- Aliivibrio salmonicida (strain LFI1238) (Vibrio salmonicida (strain LFI1238)): leuS (B6EIN2)
- Alkalilimnicola ehrlichii (strain ATCC BAA-1101 / DSM 17681 / MLHE-1): leuS (Q0ABN3)
- Alkaliphilus metalliredigens (strain QYMF): leuS (A6TQK3)
- Alkaliphilus oremlandii (strain OhILAs) (Clostridium oremlandii (strain OhILAs)): leuS (A8MJY6)
- Amoebophilus asiaticus (strain 5a2): leuS (B3ETW5)
- Anaplasma marginale (strain St. Maries): leuS (Q5PB38)
- Anoxybacillus flavithermus (strain DSM 21510 / WK1): leuS (B7GK53)
- Aquifex aeolicus (strain VF5): leuS (O66680), leuS' (O67646)
- Arabidopsis thaliana (Mouse-ear cress): At1g09620 (F4I116), EMB2369 (Q9XEA0)
- Archaeoglobus fulgidus (strain ATCC 49558 / DSM 4304 / JCM 9628 / NBRC 100126 / VC-16): leuS (O30250)
- Aromatoleum aromaticum (strain DSM 19018 / LMG 30748 / EbN1) (Azoarcus sp. (strain EbN1)): leuS (Q5P252)
- Arthrobacter sp. (strain FB24): leuS (A0JX57)
- Azoarcus olearius: leuS (A1KAH5)
- Azobacteroides pseudotrichonymphae genomovar. CFP2: leuS (B6YRS4)
- Azorhizobium caulinodans (strain ATCC 43989 / DSM 5975 / JCM 20966 / LMG 6465 / NBRC 14845 / NCIMB 13405 / ORS 571): leuS (A8IMK0)
- Azotobacter vinelandii (strain DJ / ATCC BAA-1303): leuS (C1DMV9)
- Bacillus anthracis: leuS (Q81KK6)
- Bacillus anthracis (strain A0248): leuS (C3PBK0)
- Bacillus anthracis (strain CDC 684 / NRRL 3495): leuS (C3LAX2)
- Bacillus cereus (strain 03BB102): leuS (C1EW09)
- Bacillus cereus (strain AH187): leuS (B7HSS7)
- Bacillus cereus (strain AH820): leuS (B7JT07)
- Bacillus cereus (strain ATCC 10987 / NRS 248): leuS (Q72YY8)
- Bacillus cereus (strain ATCC 14579 / DSM 31 / CCUG 7414 / JCM 2152 / NBRC 15305 / NCIMB 9373 / NCTC 2599 / NRRL B-3711): leuS (Q816T0)
- Bacillus cereus (strain B4264): leuS (B7H798)
- Bacillus cereus (strain G9842): leuS (B7IL05)
- Bacillus cereus (strain Q1): leuS (B9J1E1)
- Bacillus cereus (strain ZK / E33L): leuS (Q632V2)
- Bacillus cytotoxicus (strain DSM 22905 / CIP 110041 / 391-98 / NVH 391-98): leuS (A7GU19)
- Bacillus licheniformis (strain ATCC 14580 / DSM 13 / JCM 2505 / CCUG 7422 / NBRC 12200 / NCIMB 9375 / NCTC 10341 / NRRL NRS-1264 / Gibson 46): leuS (Q65FX8)
- Bacillus mycoides (strain KBAB4) (Bacillus weihenstephanensis): leuS (A9VLA2)
- Bacillus pumilus (strain SAFR-032): leuS (A8FGG0)
- Bacillus subtilis (strain 168): leuS (P36430)
- Bacillus thuringiensis (strain Al Hakam): leuS (A0RJX2)
- Bacillus thuringiensis subsp. konkukian (strain 97-27): leuS (Q6HCE2)
- Bacillus velezensis (strain DSM 23117 / BGSC 10A6 / LMG 26770 / FZB42) (Bacillus amyloliquefaciens subsp. plantarum): leuS (A7Z7V7)
- Bacteroides fragilis (strain ATCC 25285 / DSM 2151 / CCUG 4856 / JCM 11019 / LMG 10263 / NCTC 9343 / Onslow / VPI 2553 / EN-2): leuS (Q5L7B4)
- Bacteroides fragilis (strain YCH46): leuS (Q64MG4)
- Bacteroides thetaiotaomicron (strain ATCC 29148 / DSM 2079 / JCM 5827 / CCUG 10774 / NCTC 10582 / VPI-5482 / E50): leuS (Q8A329)
- Bartonella bacilliformis (strain ATCC 35685 / KC583 / Herrer 020/F12,63): leuS (A1UR39)
- Bartonella henselae (strain ATCC 49882 / DSM 28221 / CCUG 30454 / Houston 1) (Rochalimaea henselae): leuS (Q6G1W2)
- Bartonella quintana (strain Toulouse) (Rochalimaea quintana): leuS (Q6FYL6)
- Bartonella tribocorum (strain DSM 28219 / CCUG 45778 / CIP 105476 / IBS 506): leuS (A9IYY8)
- Baumannia cicadellinicola subsp. Homalodisca coagulata: leuS (Q1LTM9)
- Bdellovibrio bacteriovorus (strain ATCC 15356 / DSM 50701 / NCIMB 9529 / HD100): leuS (Q6MQU3)
- Bifidobacterium adolescentis (strain ATCC 15703 / DSM 20083 / NCTC 11814 / E194a): leuS (A1A1R2)
- Bifidobacterium longum (strain DJO10A): leuS (B3DRD0)
- Bifidobacterium longum (strain NCC 2705): leuS (Q8G4D8)
- Blochmanniella floridana: leuS (Q7VRA6)
- Blochmanniella pennsylvanica (strain BPEN): leuS (Q492Z3)
- Bordetella avium (strain 197N): leuS (Q2KXE5)
- Bordetella bronchiseptica (strain ATCC BAA-588 / NCTC 13252 / RB50) (Alcaligenes bronchisepticus): leuS (Q7WH33)
- Bordetella parapertussis (strain 12822 / ATCC BAA-587 / NCTC 13253): leuS (Q7W9M4)
- Bordetella pertussis (strain Tohama I / ATCC BAA-589 / NCTC 13251): leuS (Q7VWY7)
- Bordetella petrii (strain ATCC BAA-461 / DSM 12804 / CCUG 43448 / CIP 107267 / Se-1111R): leuS (A9HWW6)
- Borrelia duttonii (strain Ly): leuS (B5RL76)
- Borrelia garinii subsp. bavariensis (strain ATCC BAA-2496 / DSM 23469 / PBi) (Borreliella bavariensis): leuS (Q662B4)
- Borrelia hermsii (strain HS1 / DAH): leuS (B2RZW1)
- Borrelia recurrentis (strain A1): leuS (B5RR67)
- Borrelia turicatae (strain 91E135): leuS (A1QZ46)
- Borreliella afzelii (strain PKo) (Borrelia afzelii): leuS (Q0SNR0)
- Borreliella burgdorferi (strain ATCC 35210 / DSM 4680 / CIP 102532 / B31) (Borrelia burgdorferi): leuS (O51267)
- Borreliella burgdorferi (strain ZS7) (Borrelia burgdorferi): leuS (B7J1H9)
- Brachyspira hyodysenteriae (strain ATCC 49526 / WA1): leuS (C0QWR3)
- Bradyrhizobium diazoefficiens (strain JCM 10833 / BCRC 13528 / IAM 13628 / NBRC 14792 / USDA 110): leuS (Q89WQ1)
- Bradyrhizobium sp. (strain BTAi1 / ATCC BAA-1182): leuS (A5E8H4)
- Bradyrhizobium sp. (strain ORS 278): leuS (A4YJS8)
- Brevibacillus brevis (strain 47 / JCM 6285 / NBRC 100599): leuS (C0ZB13)
- Brucella abortus (strain 2308): leuS (Q2YLH9)
- Brucella abortus (strain S19): leuS (B2S7N1)
- Brucella abortus biovar 1 (strain 9-941): leuS (Q57B80)
- Brucella anthropi (strain ATCC 49188 / DSM 6882 / CCUG 24695 / JCM 21032 / LMG 3331 / NBRC 15819 / NCTC 12168 / Alc 37) (Ochrobactrum anthropi): leuS (A6WXW1)
- Brucella canis (strain ATCC 23365 / NCTC 10854 / RM-666): leuS (A9M845)
- Brucella melitensis biotype 1 (strain ATCC 23456 / CCUG 17765 / NCTC 10094 / 16M): leuS (Q8YJ44)
- Brucella melitensis biotype 2 (strain ATCC 23457): leuS (C0RF58)
- Brucella ovis (strain ATCC 25840 / 63/290 / NCTC 10512): leuS (A5VSE9)
- Brucella suis (strain ATCC 23445 / NCTC 10510): leuS (A9WWT1)
- Brucella suis biovar 1 (strain 1330): leuS (Q8FYQ7)
- Buchnera aphidicola subsp. Acyrthosiphon pisum (strain APS) (Acyrthosiphon pisum symbiotic bacterium): leuS (P57519)
- Buchnera aphidicola subsp. Baizongia pistaciae (strain Bp): leuS (P59433)
- Buchnera aphidicola subsp. Cinara cedri (strain Cc): leuS (Q057G3)
- Buchnera aphidicola subsp. Schizaphis graminum (strain Sg): leuS (Q8K9B9)
- Burkholderia ambifaria (strain ATCC BAA-244 / DSM 16087 / CCUG 44356 / LMG 19182 / AMMD) (Burkholderia cepacia (strain AMMD)): leuS (Q0BIB5)
- Burkholderia ambifaria (strain MC40-6): leuS (B1YTA7)
- Burkholderia cenocepacia (strain ATCC BAA-245 / DSM 16553 / LMG 16656 / NCTC 13227 / J2315 / CF5610) (Burkholderia cepacia (strain J2315)): leuS (B4EEW1)
- Burkholderia cenocepacia (strain HI2424): leuS (A0K4I0)
- Burkholderia lata (strain ATCC 17760 / DSM 23089 / LMG 22485 / NCIMB 9086 / R18194 / 383): leuS (Q39JM5)
- Burkholderia mallei (strain ATCC 23344): leuS (Q62H20)
- Burkholderia mallei (strain NCTC 10229): leuS (A2S5J4)
- Burkholderia mallei (strain NCTC 10247): leuS (A3MPH9)
- Burkholderia mallei (strain SAVP1): leuS (A1V0G7)
- Burkholderia multivorans (strain ATCC 17616 / 249): leuS (A9AHA9)
- Burkholderia orbicola (strain AU 1054): leuS (Q1BZ70)
- Burkholderia orbicola (strain MC0-3): leuS (B1JVG9)
- Burkholderia pseudomallei (strain 1106a): leuS (A3NZB6)
- Burkholderia pseudomallei (strain 1710b): leuS (Q3JNN1)
- Burkholderia pseudomallei (strain 668): leuS (A3NDK5)
- Burkholderia pseudomallei (strain K96243): leuS (Q63QT6)
- Burkholderia thailandensis (strain ATCC 700388 / DSM 13276 / CCUG 48851 / CIP 106301 / E264): leuS (Q2SZ91)
- Burkholderia vietnamiensis (strain G4 / LMG 22486) (Burkholderia cepacia (strain R1808)): leuS (A4JBI1)
- Caenorhabditis elegans: lars-1 (Q09996)
- Caldanaerobacter subterraneus subsp. tengcongensis (strain DSM 15242 / JCM 11007 / NBRC 100824 / MB4) (Thermoanaerobacter tengcongensis): leuS (Q8RCT6)
- Caldicellulosiruptor saccharolyticus (strain ATCC 43494 / DSM 8903 / Tp8T 6331): leuS (A4XKG9)
- Campylobacter concisus (strain 13826): leuS (A7ZE39)
- Campylobacter curvus (strain 525.92): leuS (A7GZ81)
- Campylobacter fetus subsp. fetus (strain 82-40): leuS (A0RNX3)
- Campylobacter hominis (strain ATCC BAA-381 / DSM 21671 / CCUG 45161 / LMG 19568 / NCTC 13146 / CH001A): leuS (A7I0M0)
- Campylobacter jejuni (strain RM1221): leuS (Q5HU13)
- Campylobacter jejuni subsp. doylei (strain ATCC BAA-1458 / RM4099 / 269.97): leuS (A7H2R6)
- Campylobacter jejuni subsp. jejuni serotype O:2 (strain ATCC 700819 / NCTC 11168): leuS (Q9PNK3)
- Campylobacter jejuni subsp. jejuni serotype O:23/36 (strain 81-176): leuS (A1W078)
- Campylobacter jejuni subsp. jejuni serotype O:6 (strain 81116 / NCTC 11828): leuS (A8FME4)
- Campylobacter lari (strain RM2100 / D67 / ATCC BAA-1060): leuS (B9KCS8)
- Carboxydothermus hydrogenoformans (strain ATCC BAA-161 / DSM 6008 / Z-2901): leuS (Q3AF30)
- Caulobacter sp. (strain K31): leuS (B0T6E7)
- Caulobacter vibrioides (strain ATCC 19089 / CIP 103742 / CB 15) (Caulobacter crescentus): leuS (Q9A217)
- Caulobacter vibrioides (strain NA1000 / CB15N) (Caulobacter crescentus): leuS (B8GW27)
- Cellvibrio japonicus (strain Ueda107) (Pseudomonas fluorescens subsp. cellulosa): leuS (B3PIB4)
- Cereibacter sphaeroides (strain ATCC 17023 / DSM 158 / JCM 6121 / CCUG 31486 / LMG 2827 / NBRC 12203 / NCIMB 8253 / ATH 2.4.1.) (Rhodobacter sphaeroides): leuS (Q3IZL4)
- Cereibacter sphaeroides (strain ATCC 17025 / ATH 2.4.3) (Rhodobacter sphaeroides): leuS (A4WXA5)
- Cereibacter sphaeroides (strain ATCC 17029 / ATH 2.4.9) (Rhodobacter sphaeroides): leuS (A3PMN4)
- Cereibacter sphaeroides (strain KD131 / KCTC 12085) (Rhodobacter sphaeroides): leuS (B9KMH8)
- Chelativorans sp. (strain BNC1): leuS (Q11DE4)
- Chlamydia abortus (strain DSM 27085 / S26/3) (Chlamydophila abortus): leuS (Q5L5Q6)
- Chlamydia caviae (strain ATCC VR-813 / DSM 19441 / 03DC25 / GPIC) (Chlamydophila caviae): leuS (Q822R7)
- Chlamydia felis (strain Fe/C-56) (Chlamydophila felis): leuS (Q254X5)
- Chlamydia muridarum (strain MoPn / Nigg): leuS (Q9PKI4)
- Chlamydia pneumoniae (Chlamydophila pneumoniae): leuS (Q9Z930)
- Chlamydia trachomatis serovar A (strain ATCC VR-571B / DSM 19440 / HAR-13): leuS (Q3KMF3)
- Chlamydia trachomatis serovar D (strain ATCC VR-885 / DSM 19411 / UW-3/Cx): leuS (O84211)
- Chlamydia trachomatis serovar L2 (strain ATCC VR-902B / DSM 19102 / 434/Bu): leuS (B0B9V9)
- Chlamydia trachomatis serovar L2b (strain UCH-1/proctitis): leuS (B0BBI9)
- Chlorobaculum parvum (strain DSM 263 / NCIMB 8327) (Chlorobium vibrioforme subsp. thiosulfatophilum): leuS (B3QM08)
- Chlorobaculum tepidum (strain ATCC 49652 / DSM 12025 / NBRC 103806 / TLS) (Chlorobium tepidum): leuS (Q8KBY2)
- Chlorobium chlorochromatii (strain CaD3): leuS (Q3APY5)
- Chlorobium limicola (strain DSM 245 / NBRC 103803 / 6330): leuS (B3EH05)
- Chlorobium luteolum (strain DSM 273 / BCRC 81028 / 2530) (Pelodictyon luteolum): leuS (Q3B2E1)
- Chlorobium phaeobacteroides (strain BS1): leuS (B3EMN5)
- Chlorobium phaeobacteroides (strain DSM 266 / SMG 266 / 2430): leuS (A1BDY0)
- Chlorobium phaeovibrioides (strain DSM 265 / 1930) (Prosthecochloris vibrioformis (strain DSM 265)): leuS (A4SG27)
- Chloroherpeton thalassium (strain ATCC 35110 / GB-78): leuS (B3QRU2)
- Christiangramia forsetii (strain DSM 17595 / CGMCC 1.15422 / KT0803) (Gramella forsetii): leuS (A0M5T1)
- Chromobacterium violaceum (strain ATCC 12472 / DSM 30191 / JCM 1249 / CCUG 213 / NBRC 12614 / NCIMB 9131 / NCTC 9757 / MK): leuS (Q7P0R1)
- Chromohalobacter israelensis (strain ATCC BAA-138 / DSM 3043 / CIP 106854 / NCIMB 13768 / 1H11) (Chromohalobacter salexigens): leuS (Q1QV15)
- Citrifermentans bemidjiense (strain ATCC BAA-1014 / DSM 16622 / JCM 12645 / Bem) (Geobacter bemidjiensis): leuS (B5EE39)
- Citrobacter koseri (strain ATCC BAA-895 / CDC 4225-83 / SGSC4696): leuS (A8AJG0)
- Clavibacter michiganensis subsp. michiganensis (strain NCPPB 382): leuS (A5CR89)
- Clavibacter sepedonicus (Clavibacter michiganensis subsp. sepedonicus): leuS (B0RDA6)
- Clostridioides difficile (strain 630) (Peptoclostridium difficile): leuS (Q182K8)
- Clostridium acetobutylicum (strain ATCC 824 / DSM 792 / JCM 1419 / IAM 19013 / LMG 5710 / NBRC 13948 / NRRL B-527 / VKM B-1787 / 2291 / W): leuS (Q97LB6)
- Clostridium beijerinckii (strain ATCC 51743 / NCIMB 8052) (Clostridium acetobutylicum): leuS (A6M268)
- Clostridium botulinum (strain ATCC 19397 / Type A): leuS (A7FPP5)
- Clostridium botulinum (strain Hall / ATCC 3502 / NCTC 13319 / Type A): leuS (A5HY79)
- Clostridium botulinum (strain Langeland / NCTC 10281 / Type F): leuS (A7G9T9)
- Clostridium kluyveri (strain ATCC 8527 / DSM 555 / NBRC 12016 / NCIMB 10680 / K1): leuS (A5N399)
- Clostridium novyi (strain NT): leuS (A0PYK3)
- Clostridium perfringens (strain 13 / Type A): leuS (Q8XML8)
- Clostridium perfringens (strain ATCC 13124 / DSM 756 / JCM 1290 / NCIMB 6125 / NCTC 8237 / Type A): leuS (Q0TTD0)
- Clostridium perfringens (strain SM101 / Type A): leuS (Q0SV78)
- Clostridium tetani (strain Massachusetts / E88): leuS (Q898V2)
- Colwellia psychrerythraea (strain 34H / ATCC BAA-681) (Vibrio psychroerythus): leuS (Q484Q5)
- Corynebacterium aurimucosum (strain ATCC 700975 / DSM 44827 / CIP 107346 / CN-1) (Corynebacterium nigricans): leuS (C3PKU4)
- Corynebacterium diphtheriae (strain ATCC 700971 / NCTC 13129 / Biotype gravis): leuS (Q6NEF5)
- Corynebacterium efficiens (strain DSM 44549 / YS-314 / AJ 12310 / JCM 11189 / NBRC 100395): leuS (Q8FLM0)
- Corynebacterium glutamicum (strain ATCC 13032 / DSM 20300 / JCM 1318 / BCRC 11384 / CCUG 27702 / LMG 3730 / NBRC 12168 / NCIMB 10025 / NRRL B-2784 / 534): leuS (Q8NLC4)
- Corynebacterium glutamicum (strain R): leuS (A4QI59)
- Corynebacterium jeikeium (strain K411): leuS (Q4JSF0)
- Coxiella burnetii (strain CbuG_Q212) (Coxiella burnetii (strain Q212)): leuS (B6J1B2)
- Coxiella burnetii (strain CbuK_Q154) (Coxiella burnetii (strain Q154)): leuS (B6J863)
- Coxiella burnetii (strain Dugway 5J108-111): leuS (A9KCQ4)
- Coxiella burnetii (strain RSA 331 / Henzerling II): leuS (A9NC49)
- Coxiella burnetii (strain RSA 493 / Nine Mile phase I): leuS (Q83DY1)
- Crocosphaera subtropica (strain ATCC 51142 / BH68) (Cyanothece sp. (strain ATCC 51142)): leuS (B1WSK6)
- Cronobacter sakazakii (strain ATCC BAA-894) (Enterobacter sakazakii): leuS (A7MQS0)
- Cupriavidus metallidurans (strain ATCC 43123 / DSM 2839 / NBRC 102507 / CH34) (Ralstonia metallidurans): leuS (Q1LJ30)
- Cupriavidus pinatubonensis (strain JMP 134 / LMG 1197) (Cupriavidus necator (strain JMP 134)): leuS (Q46XD8)
- Cyanothece sp. (strain PCC 7425 / ATCC 29141): leuS (B8HM05)
- Cytophaga hutchinsonii (strain ATCC 33406 / DSM 1761 / CIP 103989 / NBRC 15051 / NCIMB 9469 / D465): leuS (Q11VK7)
- Dechloromonas aromatica (strain RCB): leuS (Q47IN0)
- Dehalococcoides mccartyi (strain ATCC BAA-2100 / JCM 16839 / KCTC 5957 / BAV1): leuS (A5FP73)
- Dehalococcoides mccartyi (strain ATCC BAA-2266 / KCTC 15142 / 195) (Dehalococcoides ethenogenes (strain 195)): leuS (Q3ZA07)
- Dehalococcoides mccartyi (strain CBDB1): leuS (Q3ZWQ1)
- Deinococcus geothermalis (strain DSM 11300 / CIP 105573 / AG-3a): leuS (Q1J0W5)
- Deinococcus radiodurans (strain ATCC 13939 / DSM 20539 / JCM 16871 / CCUG 27074 / LMG 4051 / NBRC 15346 / NCIMB 9279 / VKM B-1422 / R1): leuS (Q9RSF0)
- Delftia acidovorans (strain DSM 14801 / SPH-1): leuS (A9C1G8)
- Desulfatibacillum aliphaticivorans: leuS (B8F9F0)
- Desulfitobacterium hafniense (strain DSM 10664 / DCB-2): leuS (B8FUR3)
- Desulfitobacterium hafniense (strain Y51): leuS (Q24SP5)
- Desulforamulus reducens (strain ATCC BAA-1160 / DSM 100696 / MI-1) (Desulfotomaculum reducens): leuS (A4J7H2)
- Desulforapulum autotrophicum (strain ATCC 43914 / DSM 3382 / VKM B-1955 / HRM2) (Desulfobacterium autotrophicum): leuS (C0QI75)
- Desulforudis audaxviator (strain MP104C): leuS (B1I5R7)
- Desulfotalea psychrophila (strain LSv54 / DSM 12343): leuS (Q6AJZ7)
- Dichelobacter nodosus (strain VCS1703A): leuS (A5EWD6)
- Dictyostelium discoideum (Social amoeba): leuS (Q54N83), mleuS (Q54ET5)
- Dinoroseobacter shibae (strain DSM 16493 / NCIMB 14021 / DFL 12): leuS (A8LJY0)
- Ectopseudomonas mendocina (strain ymp) (Pseudomonas mendocina): leuS (A4XYW8)
- Edwardsiella ictaluri (strain 93-146): leuS (C5BGC7)
- Ehrlichia canis (strain Jake): leuS (Q3YSH6)
- Ehrlichia chaffeensis (strain ATCC CRL-10679 / Arkansas): leuS (Q2GG41)
- Ehrlichia ruminantium (strain Gardel): leuS (Q5FHG5)
- Ehrlichia ruminantium (strain Welgevonden): leuS (Q5HBM8)
- Ehrlichia sennetsu (strain ATCC VR-367 / Miyayama) (Neorickettsia sennetsu): leuS (Q2GDQ6)
- Elusimicrobium minutum (strain Pei191): leuS (B2KB05)
- Encephalitozoon cuniculi (strain GB-M1) (Microsporidian parasite): ECU06_0280 (Q8SRS8)
- Enterobacter sp. (strain 638): leuS (A4W827)
- Enterococcus faecalis (strain ATCC 700802 / V583): leuS (Q837N5)
- Enterocytozoon bieneusi (strain H348) (Microsporidian parasite): EBI_21702 (B7XHP6)
- Erwinia tasmaniensis (strain DSM 17950 / CFBP 7177 / CIP 109463 / NCPPB 4357 / Et1/99): leuS (B2VBM4)
- Escherichia coli (strain 55989 / EAEC): leuS (B7L9I6)
- Escherichia coli (strain ATCC 8739 / DSM 1576 / NBRC 3972 / NCIMB 8545 / WDCM 00012 / Crooks): leuS (B1IYG6)
- Escherichia coli (strain K12 / MC4100 / BW2952): leuS (C4ZWC9)
- Escherichia coli (strain K12): leuS (P07813)
- Escherichia coli (strain SE11): leuS (B6I153)
- Escherichia coli (strain SMS-3-5 / SECEC): leuS (B1LL91)
- Escherichia coli (strain UTI89 / UPEC): leuS (Q1RER9)
- Escherichia coli O127:H6 (strain E2348/69 / EPEC): leuS (B7UKT2)
- Escherichia coli O139:H28 (strain E24377A / ETEC): leuS (A7ZJ31)
- Escherichia coli O157:H7: leuS (Q8XBN8)
- Escherichia coli O157:H7 (strain EC4115 / EHEC): leuS (B5YQJ4)
- Escherichia coli O17:K52:H18 (strain UMN026 / ExPEC): leuS (B7N9P8)
- Escherichia coli O1:K1 / APEC: leuS (A1A8R7)
- Escherichia coli O45:K1 (strain S88 / ExPEC): leuS (B7MFR5)
- Escherichia coli O6:H1 (strain CFT073 / ATCC 700928 / UPEC): leuS (Q8FJY9)
- Escherichia coli O6:K15:H31 (strain 536 / UPEC): leuS (Q0TK31)
- Escherichia coli O7:K1 (strain IAI39 / ExPEC): leuS (B7NM01)
- Escherichia coli O8 (strain IAI1): leuS (B7M5G9)
- Escherichia coli O81 (strain ED1a): leuS (B7MRS9)
- Escherichia coli O9:H4 (strain HS): leuS (A7ZXR8)
- Escherichia fergusonii (strain ATCC 35469 / DSM 13698 / CCUG 18766 / IAM 14443 / JCM 21226 / LMG 7866 / NBRC 102419 / NCTC 12128 / CDC 0568-73): leuS (B7LLH1)
- Exiguobacterium artemiae (strain DSM 17290 / CCUG 55495 / CIP 109462 / JCM 13490 / 255-15) (Exiguobacterium sibiricum): leuS (B1YKH4)
- Fervidobacterium nodosum (strain ATCC 35602 / DSM 5306 / Rt17-B1): leuS (A7HN82)
- Finegoldia magna (strain ATCC 29328 / DSM 20472 / WAL 2508) (Peptostreptococcus magnus): leuS (B0S101)
- Flavobacterium johnsoniae (strain ATCC 17061 / DSM 2064 / JCM 8514 / BCRC 14874 / CCUG 350202 / NBRC 14942 / NCIMB 11054 / UW101) (Cytophaga johnsonae): leuS (A5FMG2)
- Flavobacterium psychrophilum (strain ATCC 49511 / DSM 21280 / CIP 103535 / JIP02/86): leuS (A6H244)
- Francisella philomiragia subsp. philomiragia (strain ATCC 25017 / CCUG 19701 / FSC 153 / O#319-036): leuS (B0U0E8)
- Francisella tularensis subsp. holarctica (strain FTNF002-00 / FTA): leuS (A7NCQ3)
- Francisella tularensis subsp. holarctica (strain LVS): leuS (Q2A307)
- Francisella tularensis subsp. holarctica (strain OSU18): leuS (Q0BLI7)
- Francisella tularensis subsp. mediasiatica (strain FSC147): leuS (B2SGM9)
- Francisella tularensis subsp. novicida (strain ATCC 15482 / CCUG 33449 / U112): leuS (A0Q693)
- Francisella tularensis subsp. tularensis (strain FSC 198): leuS (Q14HL6)
- Francisella tularensis subsp. tularensis (strain SCHU S4 / Schu 4): leuS (Q5NG64)
- Francisella tularensis subsp. tularensis (strain WY96-3418): leuS (A4IXU1)
- Frankia alni (strain DSM 45986 / CECT 9034 / ACN14a): leuS (Q0RCJ1)
- Frankia casuarinae (strain DSM 45818 / CECT 9043 / HFP020203 / CcI3): leuS (Q2J641)
- Fusobacterium nucleatum subsp. nucleatum (strain ATCC 25586 / DSM 15643 / BCRC 10681 / CIP 101130 / JCM 8532 / KCTC 2640 / LMG 13131 / VPI 4355): leuS (Q8RIQ3)
- Geobacillus kaustophilus (strain HTA426): leuS (Q5KW09)
- Geobacillus sp. (strain WCH70): leuS (C5D6D7)
- Geobacillus thermodenitrificans (strain NG80-2): leuS (A4IRY3)
- Geobacter metallireducens (strain ATCC 53774 / DSM 7210 / GS-15): leuS (Q39T99)
- Geobacter sp. (strain M21): leuS (C6E100)
- Geobacter sulfurreducens (strain ATCC 51573 / DSM 12127 / PCA): leuS (Q74AZ0)
- Geotalea daltonii (strain DSM 22248 / JCM 15807 / FRC-32) (Geobacter daltonii): leuS (B9M9F3)
- Geotalea uraniireducens (strain Rf4) (Geobacter uraniireducens): leuS (A5G677)
- Gillisella ampelina (strain ATCC BAA-846 / DSM 112012 / S4) (Agrobacterium vitis): leuS (B9JV46)
- Gloeobacter violaceus (strain ATCC 29082 / PCC 7421): leuS (Q7NE01)
- Gloeothece citriformis (strain PCC 7424) (Cyanothece sp. (strain PCC 7424)): leuS (B7KCI7)
- Gluconobacter oxydans (strain 621H) (Gluconobacter suboxydans): leuS (Q5FTV3)
- Granulibacter bethesdensis (strain ATCC BAA-1260 / CGDNIH1): leuS (Q0BW99)
- Haemophilus ducreyi (strain 35000HP / ATCC 700724): leuS (Q7VM66)
- Haemophilus influenzae (strain 86-028NP): leuS (Q4QLY8)
- Haemophilus influenzae (strain ATCC 51907 / DSM 11121 / KW20 / Rd): leuS (P43827)
- Haemophilus influenzae (strain PittEE): leuS (A5UDF4)
- Haemophilus influenzae (strain PittGG): leuS (A5UI62)
- Hahella chejuensis (strain KCTC 2396): leuS (Q2SBE7)
- Halalkalibacterium halodurans (strain ATCC BAA-125 / DSM 18197 / FERM 7344 / JCM 9153 / C-125) (Bacillus halodurans): leuS (Q9K7S8)
- Halobacterium salinarum (strain ATCC 700922 / JCM 11081 / NRC-1) (Halobacterium halobium): leuS (Q9HN72)
- Halorhodospira halophila (strain DSM 244 / SL1) (Ectothiorhodospira halophila (strain DSM 244 / SL1)): leuS (A1WYZ7)
- Halothermothrix orenii (strain H 168 / OCM 544 / DSM 9562): leuS (B8CXR8)
- Hamiltonella defensa subsp. Acyrthosiphon pisum (strain 5AT): leuS (C4K7R7)
- Helicobacter acinonychis (strain Sheeba): leuS (Q17YZ0)
- Helicobacter hepaticus (strain ATCC 51449 / 3B1): leuS (Q7VIY7)
- Helicobacter pylori (strain ATCC 700392 / 26695) (Campylobacter pylori): leuS (P56457)
- Helicobacter pylori (strain HPAG1): leuS (Q1CR59)
- Helicobacter pylori (strain J99 / ATCC 700824) (Campylobacter pylori J99): leuS (Q9ZJ63)
- Heliobacterium modesticaldum (strain ATCC 51547 / Ice1): leuS (B0TBJ3)
- Herminiimonas arsenicoxydans: leuS (A4G8E6)
- Herpetosiphon aurantiacus (strain ATCC 23779 / DSM 785 / 114-95): leuS (A9AZ11)
- Histophilus somni (strain 129Pt) (Haemophilus somnus): leuS (Q0I5C5)
- Histophilus somni (strain 2336) (Haemophilus somnus): leuS (B0URM9)
- Homo sapiens (Human): LARS1 (Q9P2J5), LARS2 (Q15031)
- Hydrogenovibrio crunogenus (strain DSM 25203 / XCL-2) (Thiomicrospira crunogena): leuS (Q31IE8)
- Hyphomonas neptunium (strain ATCC 15444): leuS (Q0BWB5)
- Idiomarina loihiensis (strain ATCC BAA-735 / DSM 15497 / L2-TR): leuS (Q5QYD1)
- Ignicoccus hospitalis (strain KIN4/I / DSM 18386 / JCM 14125): leuS (A8A8T2)
- Jannaschia sp. (strain CCS1): leuS (Q28VD4)
- Janthinobacterium sp. (strain Marseille) (Minibacterium massiliensis): leuS (A6T239)
- Kineococcus radiotolerans (strain ATCC BAA-149 / DSM 14245 / SRS30216): leuS (A6WDL7)
- Klebsiella pneumoniae subsp. pneumoniae (strain ATCC 700721 / MGH 78578): leuS (A6T6A3)
- Klebsiella variicola (strain 342) (Klebsiella pneumoniae): leuS (B5XZR2)
- Lacticaseibacillus casei (strain BL23) (Lactobacillus casei): leuS (B3WCD5)
- Lacticaseibacillus paracasei (strain ATCC 334 / BCRC 17002 / CCUG 31169 / CIP 107868 / KCTC 3260 / NRRL B-441) (Lactobacillus paracasei): leuS (Q03AT8)
- Lactiplantibacillus plantarum (strain ATCC BAA-793 / NCIMB 8826 / WCFS1) (Lactobacillus plantarum): leuS (Q88XA9)
- Lactobacillus acidophilus (strain ATCC 700396 / NCK56 / N2 / NCFM): leuS (Q5FIP3)
- Lactobacillus delbrueckii subsp. bulgaricus (strain ATCC 11842 / DSM 20081 / BCRC 10696 / JCM 1002 / NBRC 13953 / NCIMB 11778 / NCTC 12712 / WDCM 00102 / Lb 14): leuS (Q1G971)
- Lactobacillus delbrueckii subsp. bulgaricus (strain ATCC BAA-365 / Lb-18): leuS (Q049B7)
- Lactobacillus gasseri (strain ATCC 33323 / DSM 20243 / BCRC 14619 / CIP 102991 / JCM 1131 / KCTC 3163 / NCIMB 11718 / NCTC 13722 / AM63): leuS (Q045L5)
- Lactobacillus helveticus (strain DPC 4571): leuS (A8YWU4)
- Lactobacillus johnsonii (strain CNCM I-12250 / La1 / NCC 533): leuS (Q74KS1)
- Lactococcus lactis subsp. cremoris (strain MG1363): leuS (A2RLY6)
- Lactococcus lactis subsp. cremoris (strain SK11): leuS (Q030E7)
- Lactococcus lactis subsp. lactis (strain IL1403) (Streptococcus lactis): leuS (Q9CHB6)
- Laribacter hongkongensis (strain HLHK9): leuS (C1DA02)
- Latilactobacillus sakei subsp. sakei (strain 23K) (Lactobacillus sakei subsp. sakei): leuS (Q38VP5)
- Lawsonia intracellularis (strain PHE/MN1-00): leuS (Q1MS17)
- Legionella pneumophila (strain Corby): leuS (A5IBJ1)
- Legionella pneumophila (strain Lens): leuS (Q5WWZ8)
- Legionella pneumophila (strain Paris): leuS (Q5X5L8)
- Legionella pneumophila subsp. pneumophila (strain Philadelphia 1 / ATCC 33152 / DSM 7513): leuS (Q5ZVU2)
- Leifsonia xyli subsp. xyli (strain CTCB07): leuS (Q6AEW2)
- Leptospira biflexa serovar Patoc (strain Patoc 1 / ATCC 23582 / Paris): leuS (B0STJ3)
- Leptospira biflexa serovar Patoc (strain Patoc 1 / Ames): leuS (B0SAB8)
- Leptospira borgpetersenii serovar Hardjo-bovis (strain JB197): leuS (Q04Q48)
- Leptospira borgpetersenii serovar Hardjo-bovis (strain L550): leuS (Q054T5)
- Leptospira interrogans serogroup Icterohaemorrhagiae serovar Lai (strain 56601): leuS (Q8EZY7)
- Leptospira interrogans serogroup Icterohaemorrhagiae serovar copenhageni (strain Fiocruz L1-130): leuS (Q72UY6)
- Leptothrix cholodnii (strain ATCC 51168 / LMG 8142 / SP-6) (Leptothrix discophora (strain SP-6)): leuS (B1XXY5)
- Leuconostoc citreum (strain KM20): leuS (B1MY11)
- Leuconostoc mesenteroides subsp. mesenteroides (strain ATCC 8293 / DSM 20343 / BCRC 11652 / CCM 1803 / JCM 6124 / NCDO 523 / NBRC 100496 / NCIMB 8023 / NCTC 12954 / NRRL B-1118 / 37Y): leuS (Q03YH4)
- Levilactobacillus brevis (strain ATCC 367 / BCRC 12310 / CIP 105137 / JCM 1170 / LMG 11437 / NCIMB 947 / NCTC 947) (Lactobacillus brevis): leuS (Q03RH7)
- Ligilactobacillus salivarius (strain UCC118) (Lactobacillus salivarius): leuS (Q1WUT3)
- Limosilactobacillus fermentum (strain NBRC 3956 / LMG 18251) (Lactobacillus fermentum): leuS (B2GDF8)
- Limosilactobacillus reuteri (strain DSM 20016) (Lactobacillus reuteri): leuS (A5VL28)
- Limosilactobacillus reuteri subsp. reuteri (strain JCM 1112) (Lactobacillus reuteri): leuS (B2G8G2)
- Listeria innocua serovar 6a (strain ATCC BAA-680 / CLIP 11262): leuS (Q92AZ9)
- Listeria monocytogenes serotype 4a (strain HCC23): leuS (B8DFR1)
- Listeria monocytogenes serotype 4b (strain CLIP80459): leuS (C1KVV9)
- Listeria monocytogenes serotype 4b (strain F2365): leuS (Q71Z07)
- Listeria monocytogenes serovar 1/2a (strain ATCC BAA-679 / EGD-e): leuS (Q8Y6M4)
- Listeria welshimeri serovar 6b (strain ATCC 35897 / DSM 20650 / CCUG 15529 / CIP 8149 / NCTC 11857 / SLCC 5334 / V8): leuS (A0AJB5)
- Lysinibacillus sphaericus (strain C3-41): leuS (B1HXY7)
- Macrococcoides caseolyticum (strain JCSC5402) (Macrococcus caseolyticus): leuS (B9E7H4)
- Magnetococcus marinus (strain ATCC BAA-1437 / JCM 17883 / MC-1): leuS (A0L4R4)
- Malacoplasma penetrans (strain HF-2) (Mycoplasma penetrans): leuS (Q8EW18)
- Mannheimia succiniciproducens (strain KCTC 0769BP / MBEL55E): leuS (Q65VR5)
- Maricaulis maris (strain MCS10) (Caulobacter maris): leuS (Q0AKF5)
- Marinobacter nauticus (strain ATCC 700491 / DSM 11845 / VT8) (Marinobacter aquaeolei): leuS (A1U4A0)
- Marinomonas sp. (strain MWYL1): leuS (A6VZE7)
